Pathway: AMP biosynthesis via de novo pathway
Organism: Thioalkalivibrio sulfidiphilus (strain HL-EbGR7)

Class: Purine metabolism

Sub-pathway: AMP from IMP
Step 1 of 2: Adenylosuccinate synthetase, gene purA (Tgr7_0903), UniProt B8GND3, EC 6.3.4.4
  IMP + L-aspartate + GTP = N(6)-(1,2-dicarboxyethyl)-AMP + GDP + phosphate + 2 H(+) [RHEA:15753]
  Cofactors: Mg(2+)
  Location: Cytoplasm
  Evidence for the pathway: by sequence model
